angelicin
Rattus norvegicus, Comparative Toxicogenomics Database, MeSH C011659

Angelicin results in decreased expression of mRNA:
- Abcb11, Abcc2, Cyp7a1, Sult2a1 (PMID 30597224)

Angelicin results in decreased expression of protein:
- Abcb11, Abcc2, Cyp7a1, Sult2a1 (PMID 30597224)

Angelicin results in increased expression of mRNA:
- Abcc3, Nr1h4 (PMID 30597224)
- Cyp1a1 (PMID 15670584)

Angelicin results in increased expression of protein:
- Abcc3, Gpt, Nr1h4 (PMID 30597224)

Angelicin results in increased activity of protein:
- Ahr (PMID 15670584)

Interactions in context:
- angelicin results in increased expression of and results in decreased activity of CYP1A1 protein (PMID 15670584)

Effects on cell and tissue processes:
- angelicin results in increased lipid droplet formation, in Hepatocytes (PMID 30597224)
